References for The Pore-forming Lipopeptide Iturin (Iturin) Family (TC 1.D.83)
============================================================

Maget-Dana, R. and F. Peypoux. (1994). Iturins, a special class of pore-forming lipopeptides: biological and physicochemical properties. Toxicology 87: 151-174.